RHEA:13961: magnesium chelatase

Enzyme classification: EC 6.6.1.1, magnesium chelatase
Equation: protoporphyrin IX + Mg(2+) + ATP + H2O = Mg-protoporphyrin IX + ADP + phosphate + 3 H(+)
Left side:
- protoporphyrin IX [protoporphyrin(2−)]: CHEBI:57306; formula C34H32N4O4, charge -2; SMILES C=CC1=C(C)c2cc3[nH]c(cc4nc(cc5[nH]c(cc1n2)c(C)c5CCC(=O)[O-])C(CCC(=O)[O-])=C4C)c(C)c3C=C
- Mg(2+) [magnesium(2+)]: CHEBI:18420; formula Mg, charge 2; SMILES [Mg+2]
- ATP [ATP(4−)]: CHEBI:30616; formula C10H12N5O13P3, charge -4; SMILES Nc1ncnc2c1ncn2[C@@H]1O[C@H](COP(=O)([O-])OP(=O)([O-])OP(=O)([O-])[O-])[C@@H](O)[C@H]1O
- H2O [water]: CHEBI:15377; formula H2O, charge 0; SMILES O
Right side:
- Mg-protoporphyrin IX [magnesium protoporphyrin(2−)]: CHEBI:60492; formula C34H30MgN4O4, charge -2; SMILES C=CC1=C(C)C2=Cc3c(C=C)c(C)c4n3[Mg-2]35n6c(c(C)c(CCC(=O)[O-])c6=CC6=[N+]3C(=C4)C(C)=C6CCC(=O)[O-])=CC1=[N+]25
- ADP [ADP(3−)]: CHEBI:456216; formula C10H12N5O10P2, charge -3; SMILES Nc1ncnc2c1ncn2[C@@H]1O[C@H](COP(=O)([O-])OP(=O)([O-])[O-])[C@@H](O)[C@H]1O
- phosphate [hydrogenphosphate]: CHEBI:43474; formula HO4P, charge -2; SMILES O=P([O-])([O-])O
- 3 x H(+) [hydron]: CHEBI:15378; formula H, charge 1; SMILES [H+]
Reaction SMILES (left to right): C=CC1=C(C)C2=N/C1=C\C1=C(C)C(CCC(=O)[O-])=C(/C=C3\N=C(/C=C4\N/C(=C\2)C(C=C)=C4C)C(C)=C3CCC(=O)[O-])N1.[Mg+2].NC1=NC=NC2=C1N=CN2[C@@H]1O[C@H](COP(=O)([O-])OP(=O)([O-])OP(=O)([O-])[O-])[C@@H](O)[C@H]1O.[H]O[H]>>C=CC1=C(C)/C2=C/C3=C(C=C)C(C)=C4/C=C5/C(C)=C(CCC(=O)[O-])C6=[N+]5[Mg-2]5(N43)N3C(=C6)C(CCC(=O)[O-])=C(C)/C3=C/C1=[N+]25.NC1=NC=NC2=C1N=CN2[C@@H]1O[C@H](COP(=O)([O-])OP(=O)([O-])[O-])[C@@H](O)[C@H]1O.O=P([O-])([O-])O.[H+].[H+].[H+]
Status: approved, chemically balanced.
Gene Ontology function: GO:0016851 magnesium chelatase activity
Cross-references: MetaCyc RXN1F-20; KEGG R03877

Enzymes curated in Swiss-Prot (46 proteins, 30 organisms):
- Acidiphilium rubrum: bchI, Magnesium-chelatase 38 kDa subunit (Q9WXA9)
- Anabaena variabilis: chlI, Magnesium-chelatase subunit ChlI (Q44498)
- Arabidopsis thaliana (Mouse-ear cress): CHLI1, Magnesium-chelatase subunit ChlI-1, chloroplastic (P16127; physiological direction left-to-right; curator inference; PMID:11842180); CHLI2, Magnesium-chelatase subunit ChlI-2, chloroplastic (Q5XF33); CHLH, Magnesium-chelatase subunit ChlH, chloroplastic (Q9FNB0); CHLD, Magnesium-chelatase subunit ChlD, chloroplastic (Q9SJE1)
- Bigelowiella natans (Pedinomonas minutissima) (Chlorarachnion sp. (strain CCMP621)): chlI, Magnesium-chelatase subunit ChlI (Q06J65)
- Cereibacter sphaeroides (strain ATCC 17023 / DSM 158 / JCM 6121 / CCUG 31486 / LMG 2827 / NBRC 12203 / NCIMB 8253 / ATH 2.4.1.) (Rhodobacter sphaeroides): bchI, Magnesium-chelatase 38 kDa subunit (O30819); bchD, Magnesium-chelatase 60 kDa subunit (O34845); bchH, Magnesium-chelatase subunit H (Q9RFD5)
- Chlamydomonas reinhardtii (Chlamydomonas smithii): CHLI, Magnesium-chelatase subunit ChlI, chloroplastic (Q94FT3)
- Chlorella vulgaris (Green alga): chlI, Magnesium-chelatase subunit ChlI (P56304)
- Chlorobaculum parvum (strain DSM 263 / NCIMB 8327) (Chlorobium vibrioforme subsp. thiosulfatophilum): bchI, Magnesium-chelatase 38 kDa subunit (O50312); bchD, Magnesium-chelatase 67 kDa subunit (O50313); bchH, Magnesium-chelatase subunit H (O50314)
- Chlorobaculum tepidum (strain ATCC 49652 / DSM 12025 / NBRC 103806 / TLS) (Chlorobium tepidum): bchD, Magnesium-chelatase 67 kDa subunit (Q93SW0); bchI, Magnesium-chelatase 38 kDa subunit (Q93SW1)
- Cyanidium caldarium (Red alga): chlI, Magnesium-chelatase subunit ChlI (Q9TLX7)
- Cyanophora paradoxa: chlI, Magnesium-chelatase subunit ChlI (P48101)
- Euglena gracilis: chlI, Magnesium-chelatase subunit ChlI (P31205)
- Glycine max (Soybean) (Glycine hispida): CHLI, Magnesium-chelatase subunit ChlI, chloroplastic (P93162)
- Guillardia theta (Cryptophyte) (Cryptomonas phi): chlI, Magnesium-chelatase subunit ChlI (Q39516)
- Heliobacterium mobile (Heliobacillus mobilis): bchD, Magnesium-chelatase 67 kDa subunit (Q9ZGE6)
- Mesostigma viride (Green alga): chlI, Magnesium-chelatase subunit ChlI (Q9MUT3)
- Nephroselmis olivacea (Green alga): chlI, Magnesium-chelatase subunit ChlI (Q9TL08)
- Nicotiana tabacum (Common tobacco): CHLI, Magnesium-chelatase subunit ChlI, chloroplastic (O22436); CHLD, Magnesium-chelatase subunit ChlD, chloroplastic (O24133)
- Nostoc sp. (strain PCC 7120 / SAG 25.82 / UTEX 2576): chlI, Magnesium-chelatase subunit ChlI (P58571)
- Olisthodiscus luteus (Marine phytoflagellate): chlI, Magnesium-chelatase subunit ChlI (Q32742)
- Oryza sativa subsp. indica (Rice): CHLI, Magnesium-chelatase subunit ChlI, chloroplastic (A2XIK9); CHLD, Magnesium-chelatase subunit ChlD, chloroplastic (B8AMB8); CHLH, Magnesium-chelatase subunit ChlH, chloroplastic (B8ANF1)
- Oryza sativa subsp. japonica (Rice): CHLH, Magnesium-chelatase subunit ChlH, chloroplastic (Q10M50); CHLI, Magnesium-chelatase subunit ChlI, chloroplastic (Q53RM0); CHLD, Magnesium-chelatase subunit ChlD, chloroplastic (Q6ATS0)
- Pisum sativum (Garden pea) (Lathyrus oleraceus): CHLD, Magnesium-chelatase subunit ChlD, chloroplastic (O22437)
- Porphyra purpurea (Red seaweed) (Ulva purpurea): chlI, Magnesium-chelatase subunit ChlI (P51394)
- Pyropia yezoensis (Susabi-nori) (Porphyra yezoensis): chlI, Magnesium-chelatase subunit ChlI (Q1XD93)
- Rhodobacter capsulatus (Rhodopseudomonas capsulata): bchO, Magnesium-chelatase 30 kDa subunit (P26174)
- Rhodobacter capsulatus (strain ATCC BAA-309 / NBRC 16581 / SB1003): bchH, Magnesium-chelatase subunit H (P26162); bchD, Magnesium-chelatase 60 kDa subunit (P26175); bchI, Magnesium-chelatase 38 kDa subunit (P26239)
- Synechococcus elongatus (strain ATCC 33912 / PCC 7942 / FACHB-805) (Anacystis nidulans R2): chlD, Magnesium-chelatase subunit ChlD (O07345)
- Synechocystis sp. (strain ATCC 27184 / PCC 6803 / Kazusa): chlI, Magnesium-chelatase subunit ChlI (P51634); chlD, Magnesium-chelatase subunit ChlD (P72772)
- Trieres chinensis (Marine centric diatom) (Odontella sinensis): chlI, Magnesium-chelatase subunit ChlI (P49469)

Literature: PMID:11469861, PMID:9359397
